Cd47 (MGI:MGI:96617)
Organism: Mus musculus
Type: Gene Ontology causal activity model

Annotated activities:
- Cd47 acts causally upstream of or within response to bacterium (input Staphylococcus aureus) [PMID 10816079]
- Cd47 acts causally upstream of or within positive regulation of inflammatory response [PMID 10816079]
- Cd47 acts causally upstream of or within opsonization [PMID 14634079]
- Cd47 acts causally upstream of or within positive regulation of phagocytosis [PMID 14634079]
- Cd47 has protein binding; input Sirpa [PMID 14634079]
Other statements:
- Cd47 (located in extracellular exosome (part of reticulocyte)) [PMID 19724054]
- Cd47 (located in plasma membrane) [PMID 14634079]